Saxitoxin (part 1 of 2)
Danio rerio, Comparative Toxicogenomics Database, MeSH D012530

Saxitoxin results in decreased expression of mRNA:
- aasdhppt, abca4b, abca7, abcb10, abcb9, abcc4, abcc8, abcd2, abcg2d, abcg4a, abhd13, abhd3, abi3a, ablim1a, abraxas2, acadl, acanb, acap2a, acd, ace2, acot19, acot20, acp6, acsl4a, acta1b, actr2b, acvr2ab, ada, ada2b, adam19b, adam22, adam23a, adamts13, adamts15a, adamts5, adarb1a, adat3, adcy8, adcyap1b, adcyap1r1b, add2, adgra1a, adgrb3, adipor1a, admb, adnp2b, adnpb, adprs, adss1, adss2, aep1, afg1la, afg3l1, aftphb, agap2, agfg1b, aglb, agmat, ago3b, ahcyl2a, ahdc1, aifm5, aig1, airim, ajuba, akap12a, aldh3b4, aldh5a1, alg10, alg11, alg12, alg2, alkal2b, alkbh1, amd1, amer2, amigo1, amn1, ampd1, ampd2b, amph, amy2a, angptl1a, angptl3, ank1a, ank1b, ank3a, ankhb, ankrd13b, ankrd1b, ankrd29, ankrd46b, ankrd50l, anks1ab, ano8b, antkmt, anxa2b, ap1ar, ap3b2, ap4m1, apbb3, apc2, aplnra, aplnrb, apoda.1, aptx, arf3a, arf3b, arf4a, arf6a, arf6b, arglu1a, arglu1b, arhgap20, arhgap22b, arhgap23b, arhgap35b, arhgef15b, arhgef3l, arhgef49, arhgef9a, arid6, ark2ca, arl13a, arl13b, arl5a, armc7, arr3b, arv1, as3mt, asah1a, asb14b, asb15a, asb16, ascl1b, asic1c, asphd1, asphd2, atat1, atg16l2, atg4da, atmin, atn1, atoh1b, atoh7, atp10d, atp1a3a, atp1b2b, atp2a1l, atp2a3 (PMID 39571800)
- atp2b2, atp2b3a, atp5mc3a, mt-atp6, atp6ap1la, atp6ap1lb, atp6v0a2a, atp6v0b, mt-atp8, atpsckmt, atraid, atxn1b, atxn7l2b, avpr2aa, avpr2l, b2ml, b3galt4, b3galt6, b3galt8, b3gat1a, b3gat3, b3gnt9, b4galnt1b, b4galnt4b, b4galt2, b4galt7, bace1, bada, baiap3, barhl1a, barhl1b, barhl2, basp1, bbs5, bcat1, bcl11aa, bcl11ab, bcl11ba, bcl2l10, bcl6aa, bcl6b, bcl7a, bdnf, bend3, bfsp2, bgna, bgnb, bhlha9, bhlhe22, bhlhe23, bicc1b, bicdl1, bif1.1, bik, bin1a, bltp3a, bmerb1, bmp16, bmpr2a, bnip3, brca2, brd1a, brd2a, brd8a, bri3bp, brinp3a.1, brinp3b, brpf3a, brpf3b, brsk1a, brsk1b, brsk2a, bsk146, bsnb, bsx, btbd2a, btbd3b, btbd6b, btbd8, btg2, c1galt1b, c1galt1la, c1ql1l2, c1ql4b, c1qtnf4, c2cd2l, c3a.3, ca4b, ca7, ca9, caap1, cables1, cables2a, cables2b, cabp2a, cacfd1, cacna1aa, cacna1ab, cacna1c, cacna1da, cacna1fb, cacna2d2b, cacnb2a, cacng3b, cadpsb, cahz, calb2a, calcoco2, cald1a, cald1b, calhm2.1, calm2a, calm3b, camk2n1a, camk2n2a, camta1a, camta1b, cant1b, capn3a, card9, carf, cart2, caspb, cat, cbfa2t3, cblb, cbln1, cbln2b, cbx1b, cbx4, cbx6a, cbx8a, cbx8b, ccdc126, ccdc127b, ccdc142, ccdc180, ccdc3b, ccdc47, ccdc51, ccdc82, ccdc85al, ccdc88aa, ccl25b, ccnb2, ccndx, ccne1, ccnl1b, ccsapa, cd44a (PMID 39571800)
- cd59b, cd7al, cd99l2, cdadc1, cdc37l1, cdc42se2, cdca4, cdh10a, cdh10b, cdh18a, cdh19, cdk18, cdk2, cdk5r1a, cdk5r1b, cdk5r2b, cdk7, cdkl5, cdkn1ca, cdkn2c, cdkn2d, cdnf, cdr2a, cel.1, cel.2, celf3b, celf4, celf5a, celsr3, cenatac, cenps, cep170ab, cep170bb, cep41, cept1b, cers4a, cers6, cetn3, cfap300, cfap99, cflara, cgrrf1, chac2, chad, chchd4a, chd3, chd5, chia.1, chic1, chmp5a, chmp7, chn1, chrnb2, chrnb3a, chst1, chst10, chst2a, chst2b, chst3a, chst7, cilp2, cinp, cisha, ckbb, ckmt2a, ckmt2b, clcn1a, clcn1b, cldn15la, cldn15lb, cldn26, cldn33b, cldn7a, cldnd1a, cldnk, clic1, clic2, clic3, clmnb, cln5, cln8, clstn3, clvs2, cnga3a, cnih1, cnih2, cnnm1, cnot9, cnpy2, cnpy3, cnr1, cnrip1a, cnrip1b, cntn2, cntnap5b, cog7, col17a1a, col17a1b, col28a2b, col5a2b, col6a1, col8a2, col9a1a, comta, coq10a, coro2ba, cox19, mt-co2, mt-co3, cpa4, cpeb2, cplane2, cpne5a, cpne5b, cpne8, cpt2, cptp, cpxm1a, crabp1a, crabp1b, crabp2a, crabp2b, cracd, cracr2ab, creb3l3l, creld1b, cremb, crfb2, crip1, crip2l, crmp1, crsp7, crx, cry3b, cryaa, cryba1a, cryba1b, cryba1l1, cryba1l2, cryba2a, cryba2b, cryba4, crybb1, crybb1l1, crybb1l2, crybb1l3, crygm2d1, crygm2d10, crygm2d12, crygm2d13 (PMID 39571800)
- crygm2d14, crygm2d15, crygm2d17, crygm2d18, crygm2d20, crygm2d21, crygm2d3, crygm2d4, crygm2d5, crygm2d6, crygm2d7, crygmx, crygmxl1, crygmxl2, crygn2, csdc2a, csf1rb, csgalnact1b, csgalnact2, csmd2, cspg5b, csrnp1b, csrnp2, csrnp3, ctnnbip1, ctsz, cuedc1a, cul5b, cxcr4b, cxxc4, cyb561a3b, cyb561d2, cyba, cyp1c1, cyp2ad3, cyp2p9, cyp2r1, cyp2x9, cyp3c2, cyp3c4, cyp4v2a, mt-cyb, dab1a, dab1b, dact3a, dapk3, dbndd1, dbpa, dcaf5, dclk1b, dclk2b, dclre1a, dcp1a, dcp2, dctn1b, dcun1d1, dcun1d4, ddhd1b, ddias, ddit3, ddo, ddr2b, ddx28, ddx5, ddx61, defbl1, dennd11, dennd2c, depdc1, desi1a, dgat1a, dgat2, dgcr8, dhrs13l1, dicp3.1, diras1a, disp2, disp3, dixdc1a, dla, dlb, dldh, dleu7, dlx4a, dmac2l, dnaaf19, dnaaf9, dnaja1, dnajb11, dnajb1a, dnajb4, dnajb5, dnajb9a, dnajc11b, dnajc25, dnajc28, dnajc30b, dnajc4, dnase1l1l, dner, dnm1b, dnph1, dock4a, dok4, dolk, dpf1, dpf3, dph3, dpp6a, dpys, dpysl2a, dpysl3, dpysl4, dpysl5a, dram2b, drc10, drd4-rs, dre-mir-22a, dscamb, dscaml1, dsg2.1, dtnbb, dtx3, duoxa, dusp2, dusp7, dvl1b, dync1i1b, dync1li1, dync1li2, dynlt2b, dynlt5, dyrk4, e2f2, ears2, ebf1b, ecrg4a, ecsit, edem1, edem3, edn1, eef1a1a, eef1a1b, eef2kmt, efna3a, egflam, egr1, ehd3, eif4g3b, ela2 (PMID 39571800)
- elavl4, elmo2, elmod1, elovl4a, elovl4b, elovl6, elovl8b, emid1, EMP1, emx2, enc1, endou2, enpp2, enpp4, entpd2a.2, entpd4, entr1, epdr1, ephx4, epn1b, epyc, erbb4a, erc2, ercc8, ern2, errfi1a, esrra, esrrga, etfbkmt, evi5l, evlb, evx2, exoc3l2b, ezh2, f8a, faah, faap100, fabp4b, fabp7a, fads6, fah, fam111a.2, fam117ba, fam124b, fam131bb, fam149b1, fam151b, fam163ba, fam171a2b, fam171b, fam184aa, entrep3, fam204a, fam20cb, fam217bb, fam219ab, fam222bb, fam241a, fam53c, fam78ba, sack1d, sack1hb, fam89b, tslig3a, fancf, faxcb, fbp2, fbxl14a, fbxl15, fbxl16, fbxl18, fbxl6, fbxo30a, fbxo31, fbxo5, fem1a, fem1c, fev, fez1, fgf12a, fgf18b, fgf6a, fgfbp2b, fhip1ab, fhl2b, fhl5, ficd, fitm2, fjx1, fkbp1ab, fkbpl, fkrp, flnbb, flvcr1, fmn2b, fndc10, fosaa, foxf2a, foxg1b, foxg1c, foxl2a, foxo3b, foxo6a, foxo6b, foxp2, foxq1a, foxq1b, foxq2, frmpd1b, frrs1l, frs3, frzb, fscn1b, fsd1, fstb, ftr13, ftr14l, ftr24, ftr41, ftr51, fut9a, fxyd6, fxyd7, fyna, fzd10, fzd2, fzd8a, fzd8b, fzd9b, fzr1b, g3bp1, g3bp2a, gaa2, gabbr1a, gabra1, gabra2a, gabra5, gabrb4, gabrd, gabrg1, gabrg2, gabrp, gad1a, gad1b, gad2, gadd45gb.1, gal3st2, gal3st3, gal3st4, galnt16 (PMID 39571800)
- galnt8b.1, galnt8b.2, galntl6, gap43, garem1, gas2a, gata2a, gata3, gba1, gb:ai877918, gbp4, gbx2, gca, gcc1, gcdha, gdf5, gdpgp1, gfod2, gfra4a, ggact.1, ggps1, gimapl, gins1, gipc1, gipc3, gja3, gja5a, gja8a, gja8b, gjb10, gjb1a, gjb3, gjd2b, gje1a, glcea, glg1b, glipr1b, glra1, glra2, glrbb, glrx2, glsa, gmpr, gnaq, gnat2, gnb3a, gnb4a, gng13b, gng14, gng3, gng7, gngt2a, gnpat2, golga7ba, got2a, gpam, gpat4, gpbp1l1, gpc1a, gpc2, gpc5b, gpm6aa, gpm6ab, gpm6ba, gpn3, gpnmb, gpr101, gpr12, gpr137bb, gpr155b, gpr17, gpr173, gpr179, gpr22b, gpr27, gpr3, gpr37a, gpr37b, gpr37l1a, gpr37l1b, gpr61, gpr63, gpr75, gpr85, gpsm1a, gpt2, gpx9, grhpra, gria2a, gria2b, gria4a, gria4b, grid2, grifin, grik1b, grik5, grik6, grin1a, grin1b, grin2ab, grin2ba, grin2bb, grin2da, grk1b, grk5l, grm3, grm5a, grna, grxcr1a, gsc, gsdmeb, gstt2, gtf2b, gtf2h5, gtf3c6, gtpbp1l, gtpbp2b, guca1c, gucy2d, gyg1b, h2ax, haao, hapstr1a, has2, haus3, hbae4, hdhd5, hecw1a, hepacama, hephl1b, her13, her8.2, hes2.1, hes6, hexim1, heyl, hfm1, hif1al2, hint3, hivep2b, hivep3a, hmga1b, hmgb1a, hmgcs1, hmx2, hnrnpa0a, hnrnpdl, hoxa11a, hoxa13b, hoxd11a (PMID 39571800)
- hpda, hpdb, hprt1l, hpse, hs3st1l2, hsc70, hscb, hsd11b2, hsd17b12b, hsd17b7, hsdl1, hspa12b, hspa4l, hspb2, htr1d, hunk, hyal2b, hyal4, id2a, id2b, id4, ier5l, ifi27.7, ifi30b, ifitm5, ifngr2, ifrd1, ift20, ift22, igfbp5a, igfbp5b, igfbp6b, igsf10, igsf9ba, ikzf4, ikzf5, il16, il1rapl1b, il20ra, il21r.1, il4i1, il6r, ildr1b, illr4, inhbaa, inhbb, inka1b, inpp5f, inpp5jb, ins, insm1a, insm2, ints3, ints5, ints6l, ip6k2a, klhl27, iqcb1, iqce, iqsec2a, iqsec3b, irf2bpl, irx2a, irx4a, irx6a, iscub, isg20l2, isl1a, islr2, itcha, itgae.1, itgbl1, itm2cb, itprip, jagn1a, jakmip2, jakmip3, jazf1a, josd1, jph1a, jph3a, jph3b, june, kalrna, kank4, kat2b, kat8, katnal1, kbtbd11, kbtbd2, kbtbd3, kbtbd7, kbtbd8, kcna1a, kcna4, kcna6a, kcnc1a, kcnc1b, kcnc3a, kcnd2, kcnh1b, kcnh7a, kcnh8, kcnj10a, kcnj1a.3, kcnj1a.5, kcnj1a.6, kcnj1b, kcnj2a, kcnj3a, kcnj6, kcnj9, kcnk10b, kcnk15, kcnk5b, kcnn1a, kcnq2b, kcns3a, kcnt1a, kcnv2a, kctd12b, kctd13, kctd15a, kctd5b, kctd6b, kctd7, kdm6bb, keap1a, khdc4, kiaa0232, kiaa0319, kiaa0895l, kiaa1549la, kiaa1958, kif1ab, kif25, kif26bb, kif3cb, kin, klc1a, klc4, klf13, klf9, klhdc10, klhdc2, klhdc8a, klhl11, klhl13, klhl14, klhl15 (PMID 39571800)
- klhl17, klhl2, klhl26, kmo, kmt5b, kpna1, kpna3, krt15, l1camb, lactbl1b, lbx1a, lclat1, lcorl, lctla, lctlb, ldb2b, ldlra, ldlrad4a, ldlrad4b, leng8, letmd1, lgals3bp.1, lgals8b, lgalsla, lgalslb, lgi1b, lgsn, lhfpl2b, lhfpl3, lhfpl4b, lhx1a, lhx1b, lhx4, lhx6a, lhx9, lig4, lim2.1, lim2.3, lim2.4, lim2.5, lima1a, limd2, linc.setd1ba, lingo1a, lingo1b, lingo2b, lingo3a, lingo4b, lmln, lmo1, lmo2, lmo3, lmo4b, lmod1b, lmtk3, lmx1al, lonrf1, lonrf4, loxa, lratb.2, lratd2b, lrch2, lrfn1, lrfn4a, lrrc14b, lrrc24, lrrc34, lrrc4.1, lrrc4.2, lrrc4bb, lrrc4cb, lrrc61, lrrc7, lrrc73, lrrc8aa, lrrc8da, lrrfip1b, lrrn3a, lrrn3b, lrrtm1, lrrtm2, lrtm2a, lsm11, lsm6, ltk, luc7l3, luzp2, ly6pge, lypc, lypla1, lysmd4, lzts3a, lzts3b, m17, mab21l1, mab21l2, macir, maco1a, macrod2, mafb, mafga, mag, magixa, manea, maneal, mansc1, map1aa, map1b, map3k12, map4l, map6b, map7d2a, mapk10, mapk11, mapk4, mapk6, mapk8a, mapk8ip2, mapk9, mapre1b, mapre3a, mapta, maptb, marcksa, marco, mark4a, mars2, masp1, mast1a, mast3b, mat2aa, mat2ab, matn1, matn3a, mb, mblac1, mblac2, mc1r, mcama, mcf2la, mcm3l, mdfi, mdh1b, med19b, med29, med4, med7, meis2b, memo1, mepcea (PMID 39571800)
- mepceb, metap2a, metrnlb, mettl18, mettl27, mettl6, mex3a, mfap3l, mfap4.1, mfge8a, mfsd13al, mfsd2ab, mgat1b, mgat2, mgme1, mhc1zda, mhc1zea, micall2a, micos13, micu3b, mid1ip1b, midn, mier2, mif, mipa, mipb, mir124-5, mir124-6, mir206-1, mir219-1, mir219-3, mir429b, mir92a-1, mitd1, mkks, mkrn1, mkrn2os.2, mkxa, mlc1, mmp11b, mmp14b, mmp24, morn4, moxd1l, mphosph6, mplkip, mpnd, mpp3b, mrap2a, mrasb, mrc1b, mrm1, mrnip, mrpl1, mrps23, ms4a17a.11, ms4a17a.16, msl2a, msnb, mtcl3b, mtfr1l, mtg2, mthfd1a, mthfd2, mthfd2l, mtmr1a, mtmr7a, mtmr7b, mtss2b, mtus2a, muc5.1, mul1, mxra8b, mybl1, mybpc1, mych, mycla, myclb, myh11a, myh11b, myhb, myhz1.1, myhz1.2, myhz2, myl2a, mylk4a, mylpfa, mylpfb, myo10l1, myo7ab, myorg, myoz1a, myripa, myripb, myt1a, myt1la, mzt1, n4bp1, nabp1a, nalf2, napba, napbb, nat16, nat8, nav1b, ncam3, nck1a, mt-nd1, mt-nd2, mt-nd3, mt-nd4, mt-nd4l, mt-nd5, mt-nd6, ndfip1l, ndrg1b, ndrg4, necab3, nectin1a, nefla, nell2b, neurod1, neurod4, neurod6a, nfe2l1b, nfe2l2b, nfe2l3, nfil3-5, nfil3-6, nfixb, nfkbiaa, nfkbiz, ngfra, nhlh2, nhsb, nim1ka, nim1kb, nkx1-2b, nkx3.3, nlgn2b, nlgn3b, nlgn4xa, nlgn4xb, nlrc3, nlrc3l, nlrc7, nlrp3l2, nme2b.2, nmnat2, nod2 (PMID 39571800)
- nog3, nol4la, nos1apb, notchl, notum2, nova1, npas4a, npffl, nppal, npy2r, nr1d1, nr1d2a, nr1d2b, nr1h4, nr2c2, nr2e3, nr2f1a, nr4a2a, nr4a2b, nr4a3, nr5a1b, nr5a2, nrarpa, nrarpb, nrgna, nsdhl, nsg2, nt5c1ab, nt5c1ba, nt5e, ntn5, ntrk2b, nudcd2, nudt3b, nufip2, nxph1, nxph2a, nyap1, nyap2b, nyx, oacyl, oafb, ociad2, ocrl, ogfod2, ogt.1, ogt.2, oip5, oip5-as1, olfm1a, olfm2a, olfm3a, olfm4.2, olfml2bb, olfml3a, olfml3b, olig1, onecut2, opn1sw1, opn1sw2, opn4.1, opn6a, opn6b, oprd1b, osbp2a, osbpl2a, osr1, otofa, otofb, otol1a, otpa, otpb, otulina, otx2b, otx5, ovca2, p2rx1, p4htmb, pacsin1a, pafah1b2, pald1b, pank1b, panx1a, panx1b, panx2, panx3, paox, pappa2, papss2a, paqr3a, paqr4a, paqr5a, paqr7b, paqr9, pard3ba, parp6b, parp8, pars2, pax10, paxx, pbld2, pbrm1, pbx1a, pbx1b, pbx3a, pbx3b, pcbp3, pcdh11, pcdh18a, pcdh1b, pcdh1g22, pcdh1g26, pcdh1g29, pcdh1g30, pcdh1g31, pcdh1g32, pcdh1g33, pcdh1g9, pcdh1g12, pcdh1g27, pcdh1g28, pcdh20, pcdh20l, pcdh2a34, pcdh2a36, pcdh2a39, pcdh7a, pcdh9, pcf11, pcloa, pclob, pcmtd2a, pcnp, pcnx2, pcnx4, pcp4l1, pcsk2, pcyt2, pdcb, pde12, pde4a, pde6a, pde6gb, pdia2, pdia8, pdlim5a, pdp2, pdrg1, pdyn, pdzd4 (PMID 39571800)
- pdzd8, pear1, penka, pet100, pex11g, pex12, pex2, pfkfb2b, pgap2, pgp, phactr3a, phax, phc2b, phf12b, phf20a, pho, phospho1, phospho2, phyh, phyhipla, pi4k2b, pif1, piga, pigk, pigm, pigo, pigw, pih1d2, pik3r1, pik3r3a, pik3r3b, pik3r4, pim3, pin4, pip4k2aa, pip4k2ab, pip5k1ca, pitpnab, pitpnb, pkmb, plaat1, plcd3b, plcxd1.1, pld3, plekhj1, plekho1a, plekho1b, plk3, plp1a, plpp6, plppr2a, plppr3b, plppr4a, plppr4b, pmepa1, pnisr, pnpla6, pnpla8, pnrc1, pogzb, polr2h, polr3k, pomgnt2, pomt1, porcn, postna, pou2f2a, pou2f2b, pou4f1, pou4f2, pou4f4, pou6f2, pparg, ppargc1a, ppcdc, ppic, ppifa, ppm1ab, ppm1db, ppm1e, ppm1nb, ppp1cab, ppp1r10, ppp1r14ab, ppp1r14ba, ppp1r14c, ppp1r26, ppp1r3db, ppp1r9bb, ppp2caa, ppp2r2ba, ppp2r2bb, ppp2r2ca, ppp2r2cb, ppp2r5b, ppp3cb, ppp4ca, ppt2a.3, prdm13, prdm1b, prdm2a, prdm2b, prdm8b, prelid3a, prelp, prkaa2, prkar1b, prkar2ab, prkar2b, prkg1b, prkx, prmt2, prmt6, prmt8b, prnprs3, proca1, prom1b, prox3, prph, prr12b, prr14, prr15la, prr18, prr5a, prrg1, prrt1, prrt2, prune1, prune2, psd2, psenen, psmg3, ptchd1, ptenb, ptmaa, ptn, ptp4a1, ptp4a2a, ptp4a2b, ptpn5, ptprdb, ptpreb, ptprt, puraa, purab, purbb, purg, pvalb1, pvalb2, pvalb5 (PMID 39571800)
- pxmp2, pxylp1, pygo2, pyya, qdprb.2, qpctla, r3hdm4, rab13, rab1ba, rab1bb, rab33ba, rab35a, rab39ba, rab39bb, rab3ab, rab3c, rab3il1, rab42a, rab43, rab5b, rab8a, rab9b, rad21b, rad51c, radil, rai1, ralba, rangrf, rap2aa, rap2ab, rap2b, rapgef4b, rarres3l, rasd3, rasd4, rasgrf1, rasgrf2a, rasl11b, rasl12, rassf4a, rassf5, rbbp8, rbfa, rbfox1, rbm12, rbm12ba, rbm12bb, rbm15, rbm4.1, rbp3, rbpms, rbpms2b, rcan1a, rcan2, rcbtb1, rcvrn2, rcvrna, rdh10b, rdh12, rdh5, rdh8a, recql, reep3a, rel, rem1, rem2, reps2, rerglb, retsat.1, rexo1, rgl2, rgmb, rgs16, rgs20, rgs7bpa, rgs9b, rhbg, rho, rhoab, rhobtb1, rhobtb2b, rhogb, rhogc, rhogd, rhoq, rhot1b, rims1b, ripk2, ripor3, ripply1, rlbp1a, rlbp1b, rlig1, rnasel3, rnf11b, rnf139, rnf146, rnf157, rnf180b, rnf19b, rnf213a, rnf220b, rnf34a, rnf41, rnf5, rnf6, rnh1, rnpc3, rnpep, rom1b, roraa, rorab, rorb, rorca, rorcb, rp1l1a, rpap2, rpe65a, rpgrip1, rph3ab, rps6kl1, rpusd2, rpz, rpz6, rragca, rrh, rrs1, rs1a, rsad1, rskra, rsrp1, rtca, rtkn2, rtn2a, rtn2b, rundc1, rundc3aa, rundc3ab, runx1t1, rusc1, rusc2, rxfp1, rxfp3.3b, rxrbb, ryr2a, s100a10a, s100s, s100t, s1pr1, sacs2 (PMID 39571800)
- sagb, sall1a, sall2, samd13, samd1b, samd7, samsn1a, samtor, sanbr, sarm1, sat1a.2, sat1b, satb1a, satb2, sbk1, sc5d, scai, scdb, scml4, scn2b, scn3b, scn4aa, scn4ba, scn8aa, sco2, scrn3, scrt1a, scrt1b, scxa, sdcbp, sdr16c5b, sec11a, sec14l7, sec62, sel1l, sele, selenoi, sema3h, senp2, senp5, septin4a, septin5b, serhl, serinc4, serpinf2a, sertad2a, sertad4, sesn1, setd6, setmar, sez6a, sez6b, sez6l2, sfrp1b, sft2d3, sfxn3, sgo2, sh3bgrl3, sh3bp5lb, shank1, shank3b, shc3, shisa7a, shisa7b, shox, shox2, shtn3, siah2l, sike1, sirt4, six7, skor1a, slain1a, slc12a10.2, slc17a6b, slc17a7a, slc18a3a, slc1a1, slc1a2b, slc1a3b, slc22a15, slc22a21, slc23a4, slc24a1, slc24a6a, slc25a17l, slc25a25b, slc25a38b, slc25a39, slc25a4, slc25a44a, slc25a46, slc25a48, slc25a51a, slc27a4, slc29a4a, slc2a12, slc2a6, slc30a1a, slc30a9, slc32a1, slc33a1, slc35a3a, slc35a4, slc35d4, slc35e1, slc35g1, slc36a4, slc37a4b, slc38a2, slc38a3a, slc39a7, slc40a1, slc43a3a, slc44a2, slc45a1, slc45a4a, slc45a4b, slc48a1a, slc4a10a, slc4a10b, slc4a1a, slc4a8, slc52a2, slc5a1, slc5a3b, slc5a6b, slc67a1, slc67a2, slc6a11b, slc6a15, slc6a1a, slc6a1b, slc6a5, slc6a6a, slc71a2a, slc7a10a, slc7a14a, slc7a2, slc7a4, slc7a5, slc7a6os, slc8a1b, slc8a2b, slc9a5, slco3a1b, slitrk2, slitrk3b, slitrk4, slmapb (PMID 39571800)
- smad3b, smad7, smarca4b, smarcad1a, smarcad1b, smarcc2, smarcd3b, smc1a, smco4, smim14, smpd1, snap25b, snap91b, sned1, snip1, snn, snphb, snrnp25, sobpa, socs5a, socs6b, socs7, sod1, sod2, sorbs2a, sos2, sowahab, sowahcb, sox11a, sox12, sox14, sox21b, sox4a, sox4b, spa17, sparcl1, spartb, sphkap, spina, spock2, spon2b, spopla, spred3, spring1, sprn, sptbn4a, srcap, srcin1a, srpk1a, srsf1b, srsf3b, ssh2b, ssrp1b, sst6.1, sst6.2, st3gal7, st6gal1, st6galnac1.1, st6galnac5b, st8sia1, st8sia5, stap2a, steap2, steap4, stim2a, stim2b, stk17b, stk32a, stmn1b, strada, stradb, strip1, sts, stx12l, stx16, stx3a, stx6, stxbp1b, stxbp5l, stxbp6l, styxl1, sult3st2, sumf2, sun2, suox, susd4, suz12a, sv2ba, svopa, sybu, syk, syn2b, syncripl, syngap1a, syngap1b, syngr3a, syngr3b, synj2bp, synm, synpo2b, sypa, sypb, syt11b, syt1a, syt3, syt4, syt5b, sytl2a, tada2b, taf13, tafa5a, tagln, tal1, tal2, taok3b, tapbpl, tax1bp1a, tbc1d10b, tbc1d12b, tbc1d14, tbc1d25, tbc1d32, tbc1d9, tbcc, tbpl1, tbx20, tbxtb, tcf20, tcf21, tcta, tdh2, tdrd6a, tecpr1b, tecpr2, tecrl2a, tectb, tenm2b, tent4a, tent5bb, tesk1a, tex55, tfap2b, tfap2d, tfap2e, tfe3b, tgfb1b, tgfb2, tgfbr2l, them4, thrb (PMID 39571800)
- thsd7bb, tia1, tigara, tipin, tk2, tkta, tlcd3ba, tlcd3bb, tll1, tlnrd1, tlr5b, tlx3b, tm2d2, tm4sf21a, tm6sf2b, tmcc2, tmeff1a, tmeff2a, tmem102, tmem107l, tmem120aa, tmem127, tmem141, tmem150c, tmem151a, tmem151ba, tmem151bb, tmem163b, tmem168b, tmem170a, tmem175, tmem176l.1, tmem176l.3b, tmem178ba, tmem178bb, tmem179aa, tmem179ab, tmem183a, tmem198aa, tmem200a, tmem200b, tmem203, tmem204, tmem216, tmem229b, tmem230a, tmem234, tmem238a, tmem240b, tmem255a, tmem260, tmem265, tmem266, tmem267, tmem276b, tmem41b, tmem51a, tmem53, tmem59l, tmem60, tmem63c, tmem65, tmem68, tmem69, tmem70, tmem71, tmem9, tmem98, tmsb, tmsb2, tmtc4, tmtopsb, tmx3a, tnfsf10, tnfsf12, tnfsf13b, tnk2a, tnmd, tnnc2.1, tnni2a.4, tnni2b.2, tnnt1, tnnt2e, tnnt3b, tnr, tnxba, top1a, tor3a, tp53inp1, tp53inp2a, tpbg, tpbg1b, tph2, tpi1a, tpm1, tppp3, tpra1, tprn, traf4b, trak2, trappc14, trib3, trim35-13, trim35-27, trim35-40, trim3a, trim46a, trim46b, trim47, trim59, trim9, trmo, trmt2b, trmt9b, trpc1, trpm1a, trpm1b, trpm3, tsen34, tsku, tspan3b, tspan5a, tspan5b, tstd3, ttbk1b, ttbk2a, ttbk2b, ttc14, ttc39c, ttc9, ttc9b, ttf2, tti2, ttll11, ttpa, ttyh1, ttyh3b, tuba1a, tuba1b, tuba2, tuba5, tubb5, tubb6, tulp4b, twf1b, txndc12, txnl4a, ube2al, ube2d1a, ube2g1a (PMID 39571800)
